Pathway figure: Ly6D facilitates chemoresistance in laryngeal squamous cell carcinoma through miR-509/Beta-catenin signaling pathway
Paper: Ly6D facilitates chemoresistance in laryngeal squamous cell carcinoma through miR-509/β-catenin signaling pathway. Jue Wang, et al. Am J Cancer Res. 2023;13(5):2155-2171. PMC10244118, F8
Candidate Homo sapiens genes, from OCR of the figure and alias matching: LY6D, CTNNB1, AXIN2, ABCB1, ABCC1

Caption: Schematic diagram of the molecular mechanism of Ly6D promoting chemoresistance in LSCC.
